CellML model, repository ModelEngineering/ExplorerSB: Weinstein_2000_AE1

Publication: PMID 10894785

This is the CellML description of the Weinstein 2000 quantitative model of AE1 (Cl/HCO3 exchanger)
renal ion transport kidney medullary collecting duct

Component concentrations
  values: HCO3_int = 50 mM, HCO3_ext = 0 mM, Cl_int = 0 mM, Cl_ext = 0 mM
  d(HCO3_int)/dtime = 0
  d(HCO3_ext)/dtime = 1
  d(Cl_int)/dtime = 0
  d(Cl_ext)/dtime = 0